D-threonine + O2 + H2O = (S)-3-hydroxy-2-oxobutanoate + H2O2 + NH4(+)
Rhea reaction RHEA:78251

Participants:
- D-threonine [D-threonine zwitterion]: CHEBI:57757; formula C4H9NO3, charge 0; SMILES C[C@H](O)[C@@H]([NH3+])C(=O)[O-]
- O2 [dioxygen]: CHEBI:15379; formula O2, charge 0; SMILES O=O
- H2O [water]: CHEBI:15377; formula H2O, charge 0; SMILES O
- (S)-3-hydroxy-2-oxobutanoate: CHEBI:228256; formula C4H5O4, charge -1; SMILES C[C@H](O)C(=O)C(=O)[O-]
- H2O2 [hydrogen peroxide]: CHEBI:16240; formula H2O2, charge 0; SMILES OO
- NH4(+) [ammonium]: CHEBI:28938; formula H4N, charge 1; SMILES [NH4+]
Reaction SMILES (left to right): C[C@H](O)[C@@H]([NH3+])C(=O)[O-].O=O.[H]O[H]>>C[C@H](O)C(=O)C(=O)[O-].[H]OO[H].[H][N+]([H])([H])[H]
Status: approved, chemically balanced.
Gene Ontology function: GO:0003884 D-amino-acid oxidase activity
Specific form of: a D-alpha-amino acid + O2 + H2O = a 2-oxocarboxylate + H2O2 + NH4(+) (RHEA:21816)

Enzymes curated in Swiss-Prot (4 proteins, 4 organisms):
- Dugesia ryukyuensis (Freshwater planarian flatworm): daao, D-amino acid oxidase (T2HG31; physiological direction left-to-right; experimental; PMID:24434168)
- Rasamsonia emersonii (Thermophilic fungus) (Talaromyces emersonii): DAO1, D-amino-acid oxidase (A0A499UB99; physiological direction left-to-right; experimental; PMID:31420577)
- Rhodotorula toruloides (Yeast) (Rhodosporidium toruloides): DAO1, D-amino-acid oxidase (P80324; physiological direction left-to-right; experimental; PMID:26132227)
- Rubrobacter xylanophilus (strain DSM 9941 / JCM 11954 / NBRC 16129 / PRD-1): dao, D-amino-acid oxidase (Q1AYM8; physiological direction left-to-right; experimental; PMID:25217016)

Literature: PMID:31420577
